Equation: beta-L-fucose + NADP(+) = L-fucono-1,5-lactone + NADPH + H(+)
Left side:
- beta-L-fucose [β-L-fucose]: CHEBI:42589; formula C6H12O5, charge 0; SMILES C[C@@H]1O[C@H](O)[C@@H](O)[C@H](O)[C@@H]1O
- NADP(+) [NADP(3−)]: CHEBI:58349; formula C21H25N7O17P3, charge -3; SMILES NC(=O)c1ccc[n+]([C@@H]2O[C@H](COP(=O)([O-])OP(=O)([O-])OC[C@H]3O[C@@H](n4cnc5c(N)ncnc54)[C@H](OP(=O)([O-])[O-])[C@@H]3O)[C@@H](O)[C@H]2O)c1
Right side:
- L-fucono-1,5-lactone: CHEBI:81457; formula C6H10O5, charge 0; SMILES C[C@@H]1OC(=O)[C@@H](O)[C@H](O)[C@@H]1O
- NADPH [NADPH(4−)]: CHEBI:57783; formula C21H26N7O17P3, charge -4; SMILES NC(=O)C1=CN([C@@H]2O[C@H](COP(=O)([O-])OP(=O)([O-])OC[C@H]3O[C@@H](n4cnc5c(N)ncnc54)[C@H](OP(=O)([O-])[O-])[C@@H]3O)[C@@H](O)[C@H]2O)C=CC1
- H(+) [hydron]: CHEBI:15378; formula H, charge 1; SMILES [H+]
Reaction SMILES (left to right): C[C@@H]1O[C@H](O)[C@@H](O)[C@H](O)[C@@H]1O.NC(=O)C1=CC=C[N+]([C@@H]2O[C@H](COP(=O)([O-])OP(=O)([O-])OC[C@H]3O[C@@H](N4C=NC5=C4N=CN=C5N)[C@H](OP(=O)([O-])[O-])[C@@H]3O)[C@@H](O)[C@H]2O)=C1>>C[C@@H]1OC(=O)[C@@H](O)[C@H](O)[C@@H]1O.NC(=O)C1=CN([C@@H]2O[C@H](COP(=O)([O-])OP(=O)([O-])OC[C@H]3O[C@@H](N4C=NC5=C4N=CN=C5N)[C@H](OP(=O)([O-])[O-])[C@@H]3O)[C@@H](O)[C@H]2O)C=CC1.[H+]
Status: approved, chemically balanced.

Enzymes curated in Swiss-Prot (1 proteins, 1 organisms):
- Burkholderia multivorans (strain ATCC 17616 / 249): BMULJ_04919 (A0A0H3KNE7; physiological direction left-to-right; experimental; PMID:23214453)

Literature: PMID:23214453

Enzyme classification: EC 1.1.1.435, L-fucose dehydrogenase
Cross-references: MetaCyc RXN-22637; KEGG R13105
Rhea entry RHEA:75215.
